Mitochondrial Oxidative Stress and Cell Death in Podocytopathies
Mitochondrial Oxidative Stress and Cell Death in Podocytopathies. Yu-Ting Zhu, et al. Biomolecules. 2022 Mar;12(3):403. PMC8945726, F2

Molecular mechanisms for oxidative stress-triggered podocyte apoptosis. Oxidative stress upregulates FasL to activate the CASP8-mediated extrinsic apoptosis pathway. As for intrinsic apoptosis, p53, PI3K/Akt, and P38 MAPK pathways are activated by oxidative stress, and the expression levels of BAX, PUMA, BIM, and Cyt C are elevated, whereas anti-apoptotic BCL2 is reduced. Whereafter, CASP9 is activated to cleave pro-CASP3 to activate CASP3, which ultimately cleaves cellular components and leads to apoptosis. ER stress is also activated, UPR triggers CHOP- and CASP12-dependent apoptosis, and CHOP activation downregulates BCL2, indicating that intrinsic apoptosis is involved. Moreover, oxidative stress activates CASP-independent apoptosis via upregulating AIF. FasL, Fas ligand; CASP, caspase; Cyt C, cytochrome c; BCL2, B-cell lymphoma-2; BIM, BCL2-interacting mediator of cell death; PUMA, p53-upregulated modulator of apoptosis; BAX, BCL2-associated X; ER, endoplasmic reticulum; UPR, unfolded protein response; CHOP, CCAAT/enhancer-binding protein-homologous protein; and AIF, apoptosis-inducing factor.

Text mining of the figure suggests these Homo sapiens genes: BAX, BCL2, CASP8, CASP9
Text mining of the figure suggests these Mus musculus genes: Fasl, Bax, Bcl2, Casp8, Casp9
